Co-activation;TF Binding: TF co-factor binding;TF Gene Candidate;TF PPI
Organism: Homo sapiens
Source: Lambert2018, tfcat annot

Members (6):
BCOR, C1D, MED1, MED17, PIAS2, SAFB2